Pathway: enterobactin biosynthesis
Organism: Enterobacter lignolyticus (strain SCF1)

Class: Siderophore biosynthesis

Member: Proofreading thioesterase EntH, gene entH (Entcl_3198), UniProt E3G5B9, EC 3.1.2.-
  Location: Cytoplasm
  Function: Required for optimal enterobactin synthesis. Acts as a proofreading enzyme that prevents EntB misacylation by hydrolyzing the thioester bound existing between EntB and wrongly charged molecules.
  Evidence for the pathway: by sequence model
